SNAI1 (Homo sapiens): relations recorded in Comparative Toxicogenomics Database
Pathway Commons computed the links between genes from records about chemicals. Many just mean that two genes share a chemical or a treatment in the cited papers.

SNAI1 controls expression of ACTA2 [PMID 20348013, 37543170]; BMI1 [PMID 23219715]; CD44 [PMID 33396024]; CDH1 [PMID 20348013, 25118938, 28888487, 33396024, 34233590, 37543170]; CDH2 [PMID 34233590]; MMP2 [PMID 20348013]; MMP9 [PMID 20348013]; NANOG [PMID 23219715]; POU5F1 [PMID 23219715]; VIM [PMID 28888487, 37543170].
SNAI1 has its expression controlled by AGT; AHR [PMID 28284859]; AKT1; BID [PMID 23069812]; BMP6; CXCL12; CXCL8 [PMID 33396024]; ERBB2 [PMID 33396024]; ESR1 [PMID 35044086]; GSK3A [PMID 22416070]; GSK3B [PMID 22416070]; HGF; HIF1A [PMID 22340517]; LDHA [PMID 27566995]; MAP2K6 [PMID 18791200]; MAPK1 [PMID 18791200]; MAPK14 [PMID 18791200, 21829520]; MIR30A [PMID 37543170]; MIR30D [PMID 27481218]; MIR30E [PMID 30998937]; MIR491 [PMID 24680928, 25304214]; NCOA4; NFE2L2 [PMID 35124418]; NOTCH1 [PMID 25118938]; PKM [PMID 28284859].
SNAI1 has its expression controlled by PROM1; SHH [PMID 33070227]; SMAD2 [PMID 27856280]; SQSTM1 [PMID 28888487]; TGFB1 [PMID 30165855, 35366062, 35961541]; TGIF1 [PMID 31437537].
SNAI1 has its state changed by AQP7 [PMID 11972053, 32406909]; AQP9 [PMID 11972053, 19341753, 32406909]; AS3MT [PMID 28537708, 32406909]; CTSL [PMID 23968587, 32406909]; CXCL8 [PMID 25435355, 28238931]; GSTO1 [PMID 16930657, 32406909]; HSPA1A [PMID 25435355, 31730894]; PNP [PMID 12928150, 19248796, 32406909]; SLCO1B1 [PMID 16479312, 32406909]; TGFB1.
SNAI1 is affected by (+)-Tetrandrine [PMID 30549224]; (+)-catechin [PMID 24763279]; (+)-schisandrin B [PMID 31697999]; (-)-epigallocatechin 3-gallate [PMID 22079256]; (20S)-ginsenoside Rg3 [PMID 24793912]; (S)-naringenin [PMID 30431227]; 1,1,1-Trichloro-2-(o-chlorophenyl)-2-(p-chlorophenyl)ethane; 1-chloro-2,4-dinitrobenzene [PMID 20146380]; 17beta-estradiol [PMID 15955695, 19484750, 25690688, 27539251, 28844962, 30165855 and 4 more]; 17beta-hydroxy-5alpha-androstan-3-one [PMID 16541421]; 2,3,7,8-tetrachlorodibenzodioxine; 2,4-Dihydroxybenzophenone [PMID 27145024]; 2-(2-amino-3-methoxyphenyl)chromen-4-one [PMID 25656647]; 3,3',4,4',5-pentachlorobiphenyl [PMID 28284859]; 3,3'-diindolylmethane [PMID 28844962]; 4-tert-octylphenol [PMID 27145024]; 5-aza-2'-deoxycytidine [PMID 16367923]; 6-propyl-2-thiouracil [PMID 36942326]; 7,12-dimethyltetraphene [PMID 29663660]; AM-251 [PMID 27936102]; Aluminum [PMID 32437896]; Aroclor 1254 [PMID 27481218]; Arsenic [PMID 32645460, 33396024]; Arsenic Trioxide [PMID 23542114, 23832679, 24680928, 25304214, 29274334, 29409467 and 1 more]; Benzo[k]fluoranthene [PMID 21635667].
SNAI1 is affected by CHIR 99021 [PMID 34687144]; Copper [PMID 24690739]; DDT [PMID 18791200]; Dithiothreitol [PMID 31873818]; Glucose [PMID 21829520, 35445903, 35961541]; Glyphosate [PMID 35485992]; Honokiol [PMID 34973135]; Indeno[1,2,3-cd]pyrene [PMID 21635667]; Iodine aqueous [PMID 29673971]; LY294002 [PMID 23921149, 24122885, 25118938, 25656647, 30609689, 33396024]; Lactic Acid [PMID 30851411]; Licochalcone B [PMID 33647349]; Mitotane [PMID 18791200]; N-acetyl-L-cysteine [PMID 17596522, 21635667, 28284859, 32687844, 34687772]; Nicotine [PMID 23219715, 34245815]; Nonylphenol [PMID 25690688]; PP2 [PMID 31873818, 35044086]; Pachymic acid [PMID 28578904]; Radon [PMID 32949624]; Resveratrol [PMID 21304978, 21743969, 23146760, 23921149, 25884904]; SB 203580 [PMID 18791200, 21635667, 27060453, 33396024]; Salinomycin [PMID 26896736, 30273566]; Shikonin [PMID 37268198]; Silver [PMID 26014281]; U0126 [PMID 17596522, 18791200, 23566955, 33396024].
SNAI1 is affected by Zinc deficiency [PMID 18593933]; acrolein [PMID 32699268]; acteoside [PMID 33522686]; aldosterone [PMID 17596522]; all-trans-retinoic acid [PMID 16604517, 16788091, 17038669, 23724009, 23830798, 31600526]; allyl isothiocyanate [PMID 37318315]; alpha-pinene [PMID 32699268]; amiodarone [PMID 26515726]; andrographolide [PMID 35917943]; anthra[1,9-cd]pyrazol-6(2H)-one [PMID 27060453, 33396024]; antroquinonol [PMID 25656647]; aristolochic acid A [PMID 32898628, 33212167]; arsenite(3-) [PMID 31646340, 32406909, 35124418]; aucubin [PMID 35961541]; bafilomycin A1 [PMID 32645460]; baicalein [PMID 19160421]; baicalin [PMID 19160421]; benzo[a]pyrene [PMID 20064835, 22316170, 25435355, 26238291, 27901495, 30659931]; bis(2-ethylhexyl) phthalate [PMID 36328110]; bisphenol A [PMID 25181051, 25690688, 27480627, 28844962, 29275510, 29323181 and 4 more]; butanal [PMID 26079696]; cadmium atom [PMID 31437537, 31646340, 33559965, 34687772, 36321828]; cadmium dichloride [PMID 25118938, 30998937, 34905088]; carboxy-PTIO [PMID 35985571]; celecoxib [PMID 29932878].
SNAI1 is affected by chromium(6+) [PMID 23518002, 30690063]; chrysin [PMID 24122885, 30578657]; ciprofloxacin [PMID 26947806]; cisplatin [PMID 21618587, 27392435, 34687144]; cobalt dichloride [PMID 26174737, 29673971]; colforsin daropate hydrochloride [PMID 30983542]; copper(II) oxide [PMID 22077320]; copper(II) sulfate [PMID 19549813]; cordycepin [PMID 35732609, 35774120]; crocidolite asbestos [PMID 28056339]; curcumin [PMID 25656647, 34233590]; cyclosporin A [PMID 22416070]; cytochalasin D [PMID 25756282]; decabromodiphenyl ether [PMID 33675858]; deguelin [PMID 19861542, 22986522]; delphinidin [PMID 29451351]; dexamethasone [PMID 25047013, 32619553, 34464682]; diallyl disulfide [PMID 20600798]; diallyl trisulfide [PMID 27566995, 28574600]; diazinon [PMID 22964155]; dimethyl sulfoxide [PMID 35366062]; dinophysistoxin 1 [PMID 28939011]; dioxygen [PMID 22340517, 28574600]; disulfiram [PMID 24690739]; doxorubicin [PMID 29803840].
SNAI1 is affected by embelin [PMID 24694877]; endosulfan [PMID 22677888, 29391264]; eplerenone [PMID 17596522]; ergosta-4,6,8(14),22-tetraen-3-one [PMID 28578904]; erlotinib hydrochloride [PMID 29274334]; fludioxonil [PMID 27539251]; formaldehyde [PMID 28937961]; fulvestrant [PMID 25690688, 27145024, 27480627, 27539251, 28284859, 28844962 and 1 more]; galaxolide [PMID 34687775]; genistein [PMID 33396024]; gingerol [PMID 21829520]; hydrogen peroxide [PMID 22580338]; isovitexin 8-C-beta-glucoside [PMID 30609689]; jaspamide [PMID 20388789]; ketamine [PMID 28331066]; lapatinib [PMID 26643609, 32890875, 33396024]; leflunomide [PMID 28988120]; lificiguat [PMID 28574600]; lithium chloride [PMID 20348013, 35985571]; loliolide [PMID 36707041]; losartan [PMID 28578904]; luteolin [PMID 33675858]; mangiferin [PMID 23707762]; menadione [PMID 20044591, 31238027]; methylisothiazolinone [PMID 31629900].
SNAI1 is affected by microcystin-LR [PMID 27856280]; mifepristone [PMID 32619553]; monocrotaline [PMID 36942326]; nickel dichloride [PMID 22648416]; nickel sulfate [PMID 20146380]; niclosamide [PMID 19160421, 26643609, 30143678, 36318118, 36870549]; nisin [PMID 36084725]; oridonin [PMID 30243739]; ouabain [PMID 33760381]; ozone [PMID 29791759, 32699268]; p-cresol sulfate [PMID 31873818]; perfluorooctane-1-sulfonic acid [PMID 32219433, 32790152]; perfluorooctanoic acid [PMID 32790152]; phenol red [PMID 31629898]; phorbol 13-acetate 12-myristate [PMID 25656647]; potassium chromate [PMID 22079256, 22714537]; propiconazole [PMID 30293151]; pterostilbene [PMID 23921149]; quercetin [PMID 21632981, 33070227]; reparixin [PMID 33396024]; ridaforolimus [PMID 32949624]; rotenone [PMID 17596522]; sanguinarine [PMID 19063874]; sclareol [PMID 33164868]; silicon dioxide [PMID 37543170].
SNAI1 is affected by sirolimus [PMID 28888487]; sodium arsenite [PMID 23069812, 23566955, 24068038, 28336213, 28888487, 29216394 and 3 more]; sorafenib [PMID 21360571]; stattic [PMID 33396024]; tacrolimus hydrate [PMID 22416070]; tamoxifen [PMID 23921149]; tebuconazole [PMID 30458266]; tetraethylenepentamine [PMID 26174737]; tetraphene [PMID 21635667]; thymoquinone [PMID 27060453, 35774120]; tolfenamic acid [PMID 31381904]; trichloroethene [PMID 34233590]; trichostatin A [PMID 28542535]; triclosan [PMID 28844962]; urethane [PMID 28818685]; volatile organic compound [PMID 32699268].
SNAI1 is in a complex with CDH1; ESRRG; G3BP1; GJA1; SQSTM1.